Trdc (MGI:MGI:98612)
GO-CAM causal activity model. Organism: Mus musculus.

Other statements:
- Trdc (located in external side of plasma membrane (part of T cell; part of intestine)) [direct assay: PMID 8790395]